sulfur metabolism (butanesulfonate)

Organism: Pseudomonas aeruginosa PAO1
Source: PAMDB

Proteins
Phosphoadenosine phosphosulfate reductase (cysH, PA1756); Spermidine/putrescine import ATP-binding protein PotA (potA, PA3607); Sulfate adenylyltransferase subunit 2 (cysD, PA4443); Thiosulfate sulfurtransferase glpE (glpE, PA0589)

Metabolites
Adenosine diphosphate; Oxygen; Phosphate; Sulfate; Thiocyanate; Flavin Mononucleotide; Carbon dioxide; Oxoglutaric acid; Cyanide; Water; NADP; NADPH; Sulfite; Pyruvic acid; Pyrophosphate; Taurine; Succinic acid; O-Acetylserine; Thiosulfate; Hydrogen sulfide; 2-Aminoacrylic acid; Ammonium; Acetic acid; Hydrogen Ion; Adenosine triphosphate; Adenosine 3',5'-diphosphate; L-Cysteine; Adenosine phosphosulfate; Phosphoadenosine phosphosulfate; FMNH2; Betaine aldehyde

Reactions of these enzymes among the pathway's metabolites
1. Cyanide + Thiosulfate => Thiocyanate + Sulfite + Hydrogen ion; enzyme: Thiosulfate sulfurtransferase glpE (glpE)